IPs transport between nucleus and ER lumen

Organism: Homo sapiens
Source: Reactome R-HSA-1855192; GO: myo-inositol phosphate transport (GO:0033271)

Inositol phosphate IP6 is imported to the endoplasmic reticulum (ER) lumen from the nucleus (Caffrey et al. 1999). The molecular details of these transport processes remain uncertain.
References, PMID: 9923613

Part of: Inositol phosphate metabolism

Steps:

Step 1: IP6 transports from the nucleus to the ER lumen
Equation: IP6 [nucleoplasm] -> IP6 [endoplasmic reticulum lumen]
Inositol 1,2,3,4,5,6-hexakisphosphate (IP6) translocates from the nucleus to the endoplasmic reticulum (ER) lumen (Caffrey et al. 1999).
Where:
  IP6 = myo-inositol hexakisphosphate(12-)
References, PMID: 9923613
Follows, from another pathway: I(1,3,4,5,6)P5 is phosphorylated to IP6 by IPPK (IP5-2K) in the nucleus (in Synthesis of IPs in the nucleus); IP6 transports from the cytosol to the nucleus (in IP6 and IP7 transport between cytosol and nucleus)
Leads on, in another pathway, to: IP6 is dephosphorylated to I(1,2,4,5,6)P5 by MINPP1 in the ER lumen (in Synthesis of IPs in the ER lumen)